TPP regulon
Actinobacillus pleuropneumoniae serovar 7 str. AP76, RegPrecise 3

Biological process: Thiamine biosynthesis
Effector: Thiamine pyrophosphate
Regulator family: RF00059
Regulog: TPP - Pasteurellales
Regulator type: RNA regulatory element
Size: 15 genes in 2 operons
Method: comparative genomics reconstruction; positions are relative to the first gene's start codon

Regulated operons:
Operon thiZ-thiX-thiF-thiF-thiS-thiG-thiG-thiH-tenA-thiY-thiY-thiD-thiD-thiE
  Element: ATTTTTAGTCGGGGT... at -401 (score 69.4)
  thiZ (APP7_0569): Hydroxymethylpyrimidine ABC transporter, ATPase component
  thiX (APP7_0570): Hydroxymethylpyrimidine ABC transporter, transmembrane component
  thiF (APP7_0571): predicted dinucleotide-utilizing enzyme involved in molybdopterin and thiamine biosynthesis
  thiF (APP7_0572): predicted dinucleotide-utilizing enzyme involved in molybdopterin and thiamine biosynthesis
  thiS (APP7_0573): thiamine biosynthesis protein ThiS
  thiG (APP7_0574): Thiazole biosynthesis protein thiG
  thiG (APP7_0575): Thiazole biosynthesis protein thiG
  thiH (APP7_0576): thiazole biosynthesis protein ThiH
  tenA (APP7_0577): Thiaminase II (EC 3.5.99.2)
  thiY (APP7_0578): Hydroxymethylpyrimidine ABC transporter, substrate-binding component
  thiY (APP7_0579): Hydroxymethylpyrimidine ABC transporter, substrate-binding component
  thiD (APP7_0580): Phosphomethylpyrimidine kinase (EC 2.7.4.7)
  thiD (APP7_0581): Phosphomethylpyrimidine kinase (EC 2.7.4.7)
  thiE (APP7_0582): Thiamin-phosphate pyrophosphorylase (EC 2.5.1.3)
Operon thiB
  Element: CGTTCTCATTGGGGG... at -164 (score 62.2)
  thiB (APP7_0176): Thiamin ABC transporter, substrate-binding component
